N(7)-methylguanine-tRNA biosynthesis in Streptococcus pyogenes serotype M12 (strain MGAS9429)

Class: tRNA modification

Member: tRNA (guanine-N(7)-)-methyltransferase, gene trmB (MGAS9429_Spy1470), UniProt Q1JKG6, EC 2.1.1.33
  guanosine(46) in tRNA + S-adenosyl-L-methionine = N(7)-methylguanosine(46) in tRNA + S-adenosyl-L-homocysteine [RHEA:42708]
  Function: Catalyzes the formation of N(7)-methylguanine at position 46 (m7G46) in tRNA.
  Evidence for the pathway: by sequence model
